Cd247 (CD247 antigen)
Mus musculus, PhosphoSitePlus regulatory sites

Protein type: Membrane protein, integral; Receptor, misc.
UniProt: P24161

Modified sites with a known effect (2):
- K54 ubiquitylation: TALYLRAkFSRSAET | domain TCR_zetazeta | function: molecular association, regulation | process: signaling pathway regulation | protein binding: ZAP70 (disrupted) | PMID 20637659
- Y142 phosphorylation: GKGHDGLyQGLSTAT | domain ITAM | process: carcinogenesis, inhibited; apoptosis, induced; signaling pathway regulation | note: induces TCR signaling; TCR signaling | PMID 31285342; 37000627
